Trk receptor tyrosine kinases and major signal transduction pathways
“On Trk” - the TrkB signal transduction pathway is an increasingly important target in cancer biology. Carol J. Thiele, et al. Clin Cancer Res. ;15(19):5962-5967. PMC2756331, F1

Schematic representation of Trk receptor tyrosine kinases and major signal transduction pathways. The trk receptors have an extracellular ligand binding domain, a singular transmembrane region and an intracellular region of variable length. The round green filled circles represent the cysteine rich regions, which are separated by fibronectin type III repeats (jagged line). The open green circles represent the Ig-like domains that bind the dimeric BDNF monomers leading to dimerization of the TrkB receptors and activation of the intracellular TrkB-tyrosine kinase (TK) domain (rectangle filled with circles). Activation of the TrkB-TK leads to phosphorylation (P) of a number of tyrosines (Y) in the TK domain as well as the juxtamembrane domain. These PY residues serve as docking sites for cytoplamic proteins such as Shc, PLCγ whose recruitment in turn leads to activation of downstream mediators of the MAPK, PLCγ and PI-3 kinase pathways. Ultimately these signals are transduced to the nucleus to mediate transcriptional programs that regulate cellular functions such as synaptic plasticity, differentiation, growth and survival and motility. Other members of the Trk family, TrkA and TrkC are depicted to illustrate the structural conservation of this gene family. P75 is a pan neurotrophin (NT) receptor which is structurally in the “Death Receptor” family of membrane bound receptors.

Possible Homo sapiens genes, matched automatically to the figure's text: BDNF, NGF, NTS, PDK1, GRB2, FRS2, CDC42, RHO, GSK3A, BAD
